Gfra1: innate immunity interactions
Curated in InnateDB. Organism: Mus musculus.

Complex of 5 interactors (physical association). anti bait coimmunoprecipitation, myenteric plexus, PMID 23994200